Coq2, coenzyme Q2 homolog, prenyltransferase (yeast) (Mus musculus)

Lipid-related gene in the LIPID MAPS Proteome Database (LMP004863). Gene ID 71883. UniProt Q66JT7.

Synonyms: 2310002F18Rik
Alternate names: 4-hydroxybenzoate polyprenyltransferase, mitochondrial; PHB:polyprenyltransferase; para-hydroxybenzoate--polyprenyltransferase, mitochondrial
Map Location: 5 5 E3
EC Number: 2.5.1.39
Catalytic Activity: A polyprenyl diphosphate + 4-hydroxybenzoate = diphosphate + a 4-hydroxy-3-polyprenylbenzoate.
Function: Catalyzes the prenylation of para-hydroxybenzoate (PHB) with an all-trans polyprenyl group. Mediates the second step in the final reaction sequence of coenzyme Q (CoQ) biosynthesis, which is the condensation of the polyisoprenoid side chain with PHB (By similarity). {ECO:0000250}.
Pathway: Cofactor biosynthesis; ubiquinone biosynthesis.
Similarity: Belongs to the UbiA prenyltransferase family. {ECO:0000305}.
Subcellular Location: Mitochondrion membrane {ECO:0000250}; Multi- pass membrane protein {ECO:0000250}.
KEGG pathways: Ubiquinone and other terpenoid-quinone biosynthesis
Reactome pathways: Mitochondrial protein import; Ubiquinol biosynthesis
GO function: 4-hydroxybenzoate decaprenyltransferase activity (IEA); 4-hydroxybenzoate nonaprenyltransferase activity (IEA)
GO process: glycerol metabolic process (IEA); isoprenoid biosynthetic process (IEA); ubiquinone biosynthetic process (IEA)
GO component: integral component of membrane (IEA); mitochondrion (IDA)
Domains: 4-hydroxybenzoate polyprenyl transferase; UbiA prenyltransferase family